Dantrolene
Oryctolagus cuniculus, Comparative Toxicogenomics Database, MeSH D003620

Dantrolene results in decreased activity of protein:
- RYR3 (PMID 11278295)

Interactions in context:
- 5'-adenylyl (beta,gamma-methylene)diphosphonate affects the reaction [Dantrolene results in decreased activity of RYR3 protein] (PMID 11278295)
- Calcium affects the reaction [Dantrolene inhibits the reaction [Ryanodine binds to RYR3 protein]] (PMID 11278295)
- Calcium affects the reaction [Dantrolene results in decreased activity of RYR3 protein] (PMID 11278295)
- Dantrolene inhibits the reaction [Ryanodine binds to RYR3 protein] (PMID 11278295)
